Sodium-coupled neutral amino acid transporter 2 (gene SLC38A2, UniProt Q96QD8, HMDBP03335, locus 12q); also called Amino acid transporter A2, Protein 40-9-1, Solute carrier family 38 member 2, System A amino acid transporter 2, System A transporter 1, System N amino acid transporter 2

Organism: Homo sapiens
Location: Cell membrane; Multi-pass membrane protein
General function: Amino acid transport and metabolism
Specific function: Functions as a sodium-dependent amino acid transporter. Mediates the saturable, pH-sensitive and electrogenic cotransport of neutral amino acids and sodium ions with a stoichiometry of 1:1. May function in the transport of amino acids at the blood- brain barrier and in the supply of maternal nutrients to the fetus through the placenta
Domains: Aa_trans (PF01490)

Associated metabolites:
Sodium

References:
PMID 14702039, PMID 15489334, PMID 18669648, PMID 19690332, PMID 17081983, PMID 19413330, PMID 18083107, PMID 12168954, PMID 15951569, PMID 19534553, PMID 17389395, PMID 10718198, PMID 10930503, PMID 14623874, PMID 15922329, PMID 15561425, PMID 16621798, PMID 16616430